# ARHGAP20
Type: protein
Organism: Homo sapiens
Identifier: Q9P2F6
Protein name: Rho GTPase-activating protein 20

Targets:
ARHGAP20 down-regulates the activity of CDC42 as a GTPase-activating protein. PMID 32203420
ARHGAP20 down-regulates the activity of RAC1 as a GTPase-activating protein. PMID 32203420
ARHGAP20 down-regulates the activity of RHOA as a GTPase-activating protein. PMID 32203420